Cell Cycle Checkpoints

Organism: Homo sapiens
Source: Reactome R-HSA-69620; GO: cell cycle checkpoint signaling (GO:0000075)

A hallmark of the human cell cycle in normal somatic cells is its precision. This remarkable fidelity is achieved by a number of signal transduction pathways, known as checkpoints, which monitor cell cycle progression ensuring an interdependency of S phase and mitosis, the integrity of the genome and the fidelity of chromosome segregation (reviewed in Shackelford et al. 1999, Panagopoulos and Altmeyer 2021, Tyson and Novak 2022).
Checkpoints are layers of control that act to delay CDK activation when defects in the division program occur. As the CDKs functioning at different points in the cell cycle are regulated by different means, the various checkpoints differ in the biochemical mechanisms by which they elicit their effect. However, all checkpoints share a common hierarchy of a sensor, signal transducers, and effectors that interact with the CDKs (reviewed in Poon 2016).
Depending on the stage of the cell cycle that they regulate, the cell cycle checkpoints are divided into G1/S checkpoints, S phase checkpoints, G2/M checkpoints, and M/G1 checkpoints (reviewed in Poon 2016). Reactome currently has partial coverage of G1/S checkpoints (pathway G1/S DNA Damage Checkpoints), G2/M checkpoints (pathway G2/M Checkpoints), and M/G1 checkpoints (pathway Mitotic Spindle Checkpoint).
The stability of the genome in somatic cells contrasts to the almost universal genomic instability of tumor cells. There are a number of documented genetic lesions in checkpoint genes, or in cell cycle genes themselves, which result either directly in cancer or in a predisposition to certain cancer types. Indeed, restraint over cell cycle progression and failure to monitor genome integrity are likely prerequisites for the molecular evolution required for the development of a tumor. Perhaps most notable amongst these is the TP53 (p53) tumor suppressor gene, which is mutated in >50% of human tumors. Thus, the importance of the checkpoint pathways to human biology is clear (reviewed in Golubnitschaja 2007, Groelly et al. 2023).
Evidence (PubMed): 10229703, 26254915, 35860005, 36471053, 33279370, 17136506

Parent pathway: Cell Cycle
Sub-pathways:
- G1/S DNA Damage Checkpoints
- Mitotic Spindle Checkpoint
- G2/M Checkpoints

Participating genes (sub-pathways included) (273): ABRAXAS1, ADRM1, AHCTF1, ANAPC1, ANAPC10, ANAPC11, ANAPC15, ANAPC16, ANAPC2, ANAPC4, ANAPC5, ANAPC7, ATM, ATR, ATRIP, AURKB, B9D2, BABAM1, BABAM2, BARD1, BIRC5, BLM, BRCA1, BRCC3, BRIP1, BTRC, BUB1, BUB1B, BUB3, CCNA1, CCNA2, CCNB1, CCNB2, CCNE1, CCNE2, CDC16, CDC20, CDC23, CDC25A, CDC25C, CDC26, CDC27, CDC45, CDC6, CDC7, CDCA8, CDK1, CDK2, CDKN1A, CDKN1B, CDKN2A, CENPA, CENPC, CENPE, CENPF, CENPH, CENPI, CENPK, CENPL, CENPM, CENPN, CENPO, CENPP, CENPQ, CENPS, CENPT, CENPU, CHEK1, CHEK2, CKAP5, CLASP1, CLASP2, CLIP1, CLSPN, COP1, CSNK1A1, CSNK1E, CUL1, DBF4, DNA2, DSN1, DYNC1H1, DYNC1I1, DYNC1I2, DYNC1LI1, DYNC1LI2, DYNLL1, DYNLL2, ERCC6L, EXO1, FBXW11, GSK3B, GTSE1, H2AX, H2BC1, H2BC11, H2BC12, H2BC12L, H2BC13, H2BC14, H2BC15, H2BC17, H2BC21, H2BC26, H2BC3, H2BC4, H2BC5, H2BC9, H3-4, H4C1, HERC2, HUS1, INCENP, ITGB3BP, KAT5, KIF18A, KIF2A, KIF2B, KIF2C, KNL1, KNTC1, MAD1L1, MAD2L1, MAPK11, MAPK14, MAPRE1, MCM10, MCM2, MCM3, MCM4, MCM5, MCM6, MCM7, MCM8, MDC1, MDM2, MDM4, MIS12, MRE11, NBN, NDC80, NDE1, NDEL1, NEK11, NSD2, NSL1, NUDC, NUF2, NUP107, NUP133, NUP160, NUP37, NUP43, NUP85, NUP98, ORC1, ORC2, ORC3, ORC4, ORC5, ORC6, PAFAH1B1, PCBP4, PHF20, PIAS4, PKMYT1, PLK1, PLK3, PMF1, PPP1CC, PPP2CA, PPP2CB, PPP2R1A, PPP2R1B, PPP2R5A, PPP2R5B, PPP2R5C, PPP2R5D, PPP2R5E, PSMA1, PSMA2, PSMA3, PSMA4, PSMA5, PSMA6, PSMA7, PSMB1, PSMB2, PSMB3, PSMB4, PSMB5, PSMB6, PSMB7, PSMC1, PSMC2, PSMC3, PSMC4, PSMC5, PSMC6, PSMD1, PSMD11, PSMD12, PSMD13, PSMD14, PSMD2, PSMD3, PSMD6, PSMD7, PSMD8, RAD1, RAD17, RAD50, RAD9A, RAD9B, RANBP2, RANGAP1, RBBP8, RBX1, RCC2, RFC2, RFC3, RFC4, RFC5, RHNO1, RMI1, RMI2, RNF168, RNF8, RPA1, RPA2, RPA3, RPS27, RPS27A, SEC13, SEH1L, SEM1, SFN, SGO1, SGO2, SKA1, SKA2, SKP1, SPC24, SPC25, SPDL1, TAOK1, TOP3A, TOPBP1, TP53, TP53BP1, UBA52, UBB, UBC, UBE2C, UBE2D1, UBE2E1, UBE2N, UBE2S, UBE2V2, UIMC1, WEE1, WRN, XPO1, YWHAB, YWHAE, YWHAG, YWHAH, YWHAQ, YWHAZ, ZNF385A, ZW10, ZWILCH, ZWINT